EC 3.5.1.24: choloylglycine hydrolase (BRENDA) (part 4 of 7)
Reaction: glycocholate + H2O = cholate + glycine

kcat:
- 13.43 s-1 for taurodeoxycholic acid (pH 5.4, 37°C, recombinant enzyme); Ligilactobacillus salivarius [Wang 2012]
- 15.6 s-1 for glycochenodeoxycholic acid (pH 5.4, 37°C, recombinant enzyme); Ligilactobacillus salivarius [Wang 2012]
- 2260 s-1 for glycochenodeoxycholic acid (about, pH 5.0, 50°C, recombinant enzyme); Enterococcus faecalis [Chand 2016]
- 2500 s-1 for taurocholic acid (about, pH 5.0, 50°C, recombinant enzyme); Enterococcus faecalis [Chand 2016]
- 2600 s-1 for taurodeoxycholic acid (about, pH 5.0, 50°C, recombinant enzyme); Enterococcus faecalis [Chand 2016]
- 3013 s-1 for glycodeoxycholic acid (about, pH 5.0, 50°C, recombinant enzyme); Enterococcus faecalis [Chand 2016]
- 3250 s-1 for glycocholic acid (about, pH 5.0, 50°C, recombinant enzyme); Enterococcus faecalis [Chand 2016]
- 33.52 s-1 for glycochenodeoxycholic acid (pH 6.5, 37°C, recombinant isozyme BSH1, in presence of DTT); Ligilactobacillus salivarius [Bi 2013]
- 35.32 s-1 for glycochenodeoxycholic acid (pH 6.5, 37°C, recombinant isozyme BSH2, in presence of DTT); Ligilactobacillus salivarius [Bi 2013]
- 40 s-1 for taurocholate (pH 6.5, 40°C, recombinant mutant T2A); Bifidobacterium longum [Kumar 2006]
- 44 s-1 for glycocholate (pH 6.5, 40°C, recombinant mutant T2A); Bifidobacterium longum [Kumar 2006]
- 48.76 s-1 for glycodeoxycholic acid (pH 6.5, 37°C, recombinant isozyme BSH1); Ligilactobacillus salivarius [Bi 2013]
- 53.82 s-1 for glycochenodeoxycholic acid (pH 6.5, 37°C, recombinant isozyme BSH1); Ligilactobacillus salivarius [Bi 2013]
- 6.37 s-1 for glycodeoxycholic acid (pH 5.4, 37°C, recombinant enzyme); Ligilactobacillus salivarius [Wang 2012]
- 6210 s-1 for taurochenodeoxycholic acid (about, pH 5.0, 50°C, recombinant enzyme); Enterococcus faecalis [Chand 2016]
- 632 s-1 for glycodeoxycholic acid (apparent value, calculated from a Lineweaver-Burk plot); Brevibacillus sp. [Sridevi 2009b]
- 632 s-1 for glycodeoxycholic acid (pH not specified in the publication, temperature not specified in the publication); Brevibacillus sp. [Patel 2010]
- 70.03 s-1 for taurocholic acid (pH 6.5, 37°C, recombinant isozyme BSH1); Ligilactobacillus salivarius [Bi 2013]
- 70.07 s-1 for glycocholic acid (pH 6.5, 37°C, recombinant isozyme BSH1); Ligilactobacillus salivarius [Bi 2013]
- 76 s-1 for taurocholate (pH 6.5, 40°C, recombinant wild-type enzyme); Bifidobacterium longum [Kumar 2006]
- 8.5 s-1 for taurochenodeoxycholic acid (pH 5.4, 37°C, recombinant enzyme); Ligilactobacillus salivarius [Wang 2012]
- 8.87 s-1 for glycocholic acid (pH 5.4, 37°C, recombinant enzyme); Ligilactobacillus salivarius [Wang 2012]
- 80.87 s-1 for glycodeoxycholic acid (pH 6.5, 37°C, recombinant isozyme BSH2); Ligilactobacillus salivarius [Bi 2013]
- 82.59 s-1 for glycocholic acid (pH 6.5, 37°C, recombinant isozyme BSH2); Ligilactobacillus salivarius [Bi 2013]
- 83.15 s-1 for taurodeoxycholic acid (pH 6.5, 37°C, recombinant isozyme BSH1); Ligilactobacillus salivarius [Bi 2013]
- 83.77 s-1 for glycochenodeoxycholic acid (pH 6.5, 37°C, recombinant isozyme BSH2); Ligilactobacillus salivarius [Bi 2013]
- 85 s-1 for glycocholate (pH 6.5, 40°C, recombinant wild-type enzyme); Bifidobacterium longum [Kumar 2006]
- 88.13 s-1 for glycodeoxycholic acid (pH 6.0, 37°C, recombinant enzyme); Lactiplantibacillus plantarum [Dong 2013]
- 9.75 s-1 for taurocholic acid (pH 5.4, 37°C, recombinant enzyme); Ligilactobacillus salivarius [Wang 2012]
- 91.53 s-1 for taurochenodeoxycholic acid (pH 6.5, 37°C, recombinant isozyme BSH1); Ligilactobacillus salivarius [Bi 2013]
- 93.11 s-1 for taurochenodeoxycholic acid (pH 6.5, 37°C, recombinant isozyme BSH2); Ligilactobacillus salivarius [Bi 2013]
- 93.14 s-1 for taurocholic acid (pH 6.5, 37°C, recombinant isozyme BSH2); Ligilactobacillus salivarius [Bi 2013]
- 99.43 s-1 for taurodeoxycholic acid (pH 6.5, 37°C, recombinant isozyme BSH2); Ligilactobacillus salivarius [Bi 2013]

kcat/KM:
- 133.2 mM-1 s-1 for glycochenodeoxycholic acid (about, pH 5.0, 50°C, recombinant enzyme); Enterococcus faecalis [Chand 2016]
- 1383.1 mM-1 s-1 for taurochenodeoxycholic acid (about, pH 5.0, 50°C, recombinant enzyme); Enterococcus faecalis [Chand 2016]
- 16.82 mM-1 s-1 for glycochenodeoxycholic acid (pH 6.5, 37°C, recombinant isozyme BSH2, in presence of DTT); Ligilactobacillus salivarius [Bi 2013]
- 190 mM-1 s-1 for taurocholic acid (about, pH 5.0, 50°C, recombinant enzyme); Enterococcus faecalis [Chand 2016]
- 280.2 mM-1 s-1 for taurodeoxycholic acid (about, pH 5.0, 50°C, recombinant enzyme); Enterococcus faecalis [Chand 2016]
- 293.6 mM-1 s-1 for glycocholic acid (about, pH 5.0, 50°C, recombinant enzyme); Enterococcus faecalis [Chand 2016]
- 3.04 mM-1 s-1 for taurocholic acid (pH 5.4, 37°C, recombinant enzyme); Ligilactobacillus salivarius [Wang 2012]
- 3.36 mM-1 s-1 for taurochenodeoxycholic acid (pH 5.4, 37°C, recombinant enzyme); Ligilactobacillus salivarius [Wang 2012]
- 3.45 mM-1 s-1 for glycodeoxycholic acid (pH 6.5, 37°C, recombinant isozyme BSH1); Ligilactobacillus salivarius [Bi 2013]
- 3.58 mM-1 s-1 for glycochenodeoxycholic acid (pH 6.5, 37°C, recombinant isozyme BSH1); Ligilactobacillus salivarius [Bi 2013]
- 303.1 mM-1 s-1 for glycodeoxycholic acid (pH 5.0, 50°C, recombinant enzyme); Enterococcus faecalis [Chand 2016]
- 36.84 mM-1 s-1 for glycochenodeoxycholic acid (pH 6.5, 37°C, recombinant isozyme BSH1, in presence of DTT); Ligilactobacillus salivarius [Bi 2013]
- 4.21 mM-1 s-1 for taurodeoxycholic acid (pH 5.4, 37°C, recombinant enzyme); Ligilactobacillus salivarius [Wang 2012]
- 4.53 mM-1 s-1 for glycocholic acid (pH 6.5, 37°C, recombinant isozyme BSH1); Ligilactobacillus salivarius [Bi 2013]
- 5.16 mM-1 s-1 for taurocholic acid (pH 6.5, 37°C, recombinant isozyme BSH1); Ligilactobacillus salivarius [Bi 2013]
- 5.19 mM-1 s-1 for glycocholic acid (pH 5.4, 37°C, recombinant enzyme); Ligilactobacillus salivarius [Wang 2012]
- 5.27 mM-1 s-1 for taurodeoxycholic acid (pH 6.5, 37°C, recombinant isozyme BSH1); Ligilactobacillus salivarius [Bi 2013]
- 5.33 mM-1 s-1 for taurochenodeoxycholic acid (pH 6.5, 37°C, recombinant isozyme BSH1); Ligilactobacillus salivarius [Bi 2013]
- 5.49 mM-1 s-1 for glycocholic acid (pH 6.5, 37°C, recombinant isozyme BSH2); Ligilactobacillus salivarius [Bi 2013]
- 5.49 mM-1 s-1 for taurodeoxycholic acid (pH 6.5, 37°C, recombinant isozyme BSH2); Ligilactobacillus salivarius [Bi 2013]
- 5.54 mM-1 s-1 for glycodeoxycholic acid (pH 5.4, 37°C, recombinant enzyme); Ligilactobacillus salivarius [Wang 2012]
- 5.57 mM-1 s-1 for glycochenodeoxycholic acid (pH 6.5, 37°C, recombinant isozyme BSH2); Ligilactobacillus salivarius [Bi 2013]
- 5.85 mM-1 s-1 for taurocholic acid (pH 6.5, 37°C, recombinant isozyme BSH2); Ligilactobacillus salivarius [Bi 2013]
- 6.28 mM-1 s-1 for taurochenodeoxycholic acid (pH 6.5, 37°C, recombinant isozyme BSH2); Ligilactobacillus salivarius [Bi 2013]
- 6.29 mM-1 s-1 for glycochenodeoxycholic acid (pH 5.4, 37°C, recombinant enzyme); Ligilactobacillus salivarius [Wang 2012]
- 6.81 mM-1 s-1 for glycodeoxycholic acid (pH 6.5, 37°C, recombinant isozyme BSH2); Ligilactobacillus salivarius [Bi 2013]

Specific activity:
- BSH activity 1.9 Dp(cm), determined by the plate assay method, Dp, diameter of the precipitation zone; Limosilactobacillus reuteri [Martoni 2008]
- BSH activity in different strains, overview; Lactobacillus sp. [Ahmed 2010]
- bile salt hydrolase activity 1.0 Dp(cm), determined by the plate assay method, Dp, diameter of the precipitation zone; Bifidobacterium bifidum, Bifidobacterium longum subsp. infantis [Martoni 2008]
- bile salt hydrolase activity 1.1 Dp(cm), determined by the plate assay method, Dp, diameter of the precipitation zone; Bifidobacterium longum [Martoni 2008]
- glycocholic acid 2.2 U, glycodeoxycholic acid 2.7 U, glycochenodeoxycholic acid 1.7 U, taurocholic acid 1.7 U, taurodeoxycholic acid 1.7 U, taurochenodeoxycholic acid 1.7 U; Brevibacillus sp. [Sridevi 2009a]
- high activity in Bifidobacterium longum strain NRRL B-41407; Bifidobacterium longum [Jarocki 2014]
- low activity in Bifidobacterium bifidum strain DSM 20456; Bifidobacterium bifidum [Jarocki 2014]
- low activity in Bifidobacterium breve strain DSM 20091; Bifidobacterium breve [Jarocki 2014]
- low activity in Bifidobacterium breve strain NRRL B-41408; Bifidobacterium breve [Jarocki 2014]
- low activity in Bifidobacterium longum strain ATCC 15697; Bifidobacterium longum [Jarocki 2014]
- low activity in Bifidobacterium longum subsp. longum strain NRRL B-41409; Bifidobacterium longum [Jarocki 2014]
- lower activity in Bifidobacterium pseudocatenulatum strain DSM 20224; Bifidobacterium pseudocatenulatum [Jarocki 2014]
- moderate activity in Bifidobacterium pseudocatenulatum strain DSM 20439; Bifidobacterium pseudocatenulatum [Jarocki 2014]
- very high activity in Bifidobacterium animalis strain NRRL B-41405; Bifidobacterium animalis [Jarocki 2014]
- very low activity in Bifidobacterium adolescentis strain DSM 20087; Bifidobacterium adolescentis [Jarocki 2014]
- very low activity in Bifidobacterium animalis strain NRRL B-41406; Bifidobacterium animalis [Jarocki 2014]
- very low activity in Bifidobacterium pseudolongum strain DSM 20095; Bifidobacterium pseudolongum [Jarocki 2014]
- 1.03 µmol/min/mg (purification step sonification); Brevibacillus sp. [Sridevi 2009b]
- 12.2 µmol/min/mg (purification step first Q-Sepharose chromatograpgy); Brevibacillus sp. [Sridevi 2009b]
- 1290 µmol/min/mg (substrate glycodeoxycholic acid, pH 5.0, 50°C, purified recombinant enzyme); Enterococcus faecium, Enterococcus faecalis [Chand 2016]
- 13.8 µmol/min/mg (purification step second Q-Sepharose chromatograpgy); Brevibacillus sp. [Sridevi 2009b]
- 1390 µmol/min/mg (substrate glycocholic acid, pH 5.0, 50°C, purified recombinant enzyme); Enterococcus faecium, Enterococcus faecalis [Chand 2016]
- 160.2 µmol/min/mg; Bacteroides fragilis [Stellwag 1976]
- 17.7 µmol/min/mg (pH 5.4, 37°C, purified recombinant enzyme, substrate glycochenodeoxycholic acid); Ligilactobacillus salivarius [Wang 2012]
- 274.2 µmol/min/mg (pH 6.0, 37°C, recombinant enzyme); Lactiplantibacillus plantarum [Dong 2013]
- 30 µmol/min/mg (pH 6.0, 37 °C); Bifidobacterium longum [Kumar 2004]
- 33.09 µmol/min/mg (immobilized enzyme, pH 6.5, 37°C); Lentilactobacillus buchneri [Sridevi 2009c]
- 4 µmol/min/mg (pH 5.4, 37°C, purified recombinant enzyme, substrate glycodeoxycholic acid); Ligilactobacillus salivarius [Wang 2012]
- 5.6 µmol/min/mg (pH 5.4, 37°C, purified recombinant enzyme, substrate taurocholic acid); Ligilactobacillus salivarius [Wang 2012]
- 51.29 µmol/min/mg (free enzyme, pH 6.5, 37°C); Lentilactobacillus buchneri [Sridevi 2009c]
- 5389 µmol/min/mg (purified native enzyme); Bifidobacterium longum subsp. infantis [Kim 2004]
- 599.2 µmol/min/mg; Clostridium perfringens [Nair 1967]
- 6168 µmol/min/mg (purified native enzyme); Bifidobacterium bifidum [Kim 2004]
- 7.7 µmol/min/mg (pH 5.4, 37°C, purified recombinant enzyme, substrate glycocholic acid); Ligilactobacillus salivarius [Wang 2012]
- 7904 µmol/min/mg (purified native enzyme from strain KL515); Bifidobacterium longum [Kim 2004]
- 8 µmol/min/mg (pH 5.4, 37°C, purified recombinant enzyme, substrate taurochenodeoxycholic acid); Ligilactobacillus salivarius [Wang 2012]
- 8.5 µmol/min/mg (pH 5.4, 37°C, purified recombinant enzyme, substrate taurodeoxycholic acid); Ligilactobacillus salivarius [Wang 2012]

Function:
- effect of oral administration to Wistar rats of the immobilized bile salt hydrolase enzyme on serum cholesterol, triglyceride, high density lipoprotein levels and its application in the therapeutic treatment of hypercholesteremia, overview; Lentilactobacillus buchneri [Sridevi 2009c]
- enzymatic hydrolysis of bile salts by BSH generally relies on a N-terminal nucleophilic cysteine that attacks the amide bond of a bile salt to free the amino acid and form an intermediate covalent enzyme-bile acid complex, which is subsequently hydrolyzed, and leaves the cysteine free to participate in another catalytic cycle; Lactiplantibacillus plantarum [Brandvold 2019]
- enzyme structure homology model of LgBSH using the structure of Enterococcus faecalis BSH (PDB ID 4WL3) as a template. Residues involved in catalysis are identified based on the superimposed structure, including Cys1, Arg16, Asp19, Asn79, Asn171, and Arg224. Molecular docking analysis of ligands; Lactobacillus gasseri [Rani 2017]
- expression of BSH1 increases the bile salt stress tolerance of lactic acid bacteria (LAB); Ligilactobacillus salivarius [Bi 2016]
- five putative active site residues, Cys2, Arg16, Asp19, Asn170, and Arg223 (bsh-1 enzyme amino acid numbering), are found in all four bsh proteins (BSH1-4) of Lactobacillus plantarum strain GD2, while the amino acid motifs around the active sites of BSH enzymes are not conserved among the four isozymes; Lactiplantibacillus plantarum [Oeztuerk 2018]
- identification of residues involved in catalysis and substrate specificity, structure-function analysis of BSH; Ligilactobacillus salivarius [Xu 2016]
- probiotic organisms colonizing the host gastrointestinal tract need to be bile salt tolerant; Lactobacillus sp. [Ahmed 2010]
- residue N79 might be important for substrate binding and catalytic turnover of BSH. Structure homology modelling using the crystal structure of BSH from Enterococcus faecalis (PDB ID 4wl3.1.B) as template. The homology modelling and 3D structure of BSH indicates that N79 residue is located near the catalytic center and within the cavity of substrates accessory to the enzyme; Lactiplantibacillus plantarum [Oeztuerk 2019]
- structure modeling, overview; Lactobacillus acidophilus [Lin 2014]
- the active site in lsBSH is located in a shallow and water-exposed cavity formed by beta-sheets and four loops, loops 1-4. Loops 2 and 3 shape and partially close the active site of lsBSH from water exposure. Cys2 and Asn171 are critical for enzymatic activity, while Tyr24, Phe65 and Gln257 contribute to the substrate specificity. Structural insights into BSH-substrate interactions, the mechanism of catalysis, and substrate specificity, overview. Enzyme BSH is an N-terminal nucleophilic (Ntn) hydrolase. The enzyme undergoes an autocatalytic cleavage of the N-terminal residue to expose the cysteine residue to act as a nucleophile; Ligilactobacillus salivarius [Xu 2019]
- the active-site residues Cys2, Arg16, Asp19,Asn79, Asn170, and Arg223 are conserved; Enterococcus faecalis [Chand 2016]
- the structural analysis reveals a reduced secondary structure content compared to other known BSH structures, particularly devoid of an anti-parallel beta-sheet in the assembly loop and part of a beta-strand is converted to increase the length of a substrate binding loop 2. The substrate binding pocket shows reduced volume owing to altered loop conformations and increased hydrophobicity contributed by a higher ratio of hydrophobic to hydrophilic groups present. The aromatic residues F18, Y20 and F65 participate in substrate binding. Effective polar complementarity present for the three hydroxyl groups of glycocholic acid substrate in the binding site contributing to higher substrate specificity and efficient catalysis. These are unique features characteristics of this BSH enzyme and thought to contribute to its higher activity and specificity towards bile salts as well as allosteric effects. Substrate docking and molecular dynamics simulation studies, overview; Enterococcus faecalis [Chand 2018]
- evolution (bile salt hydrolase (BSH) is a member of the N-terminal nucleophile hydrolase superfamily. Structure comparisons); Ligilactobacillus salivarius [Xu 2016]
- evolution (bile salt hydrolase (BSH), a member of cholylglycine hydrolase family, catalyzes the de-conjugation of bile acids and is evolutionarily related to penicillin V acylase (PVA) that hydrolyses a different substrate such as penicillin V. Enterococcus faecalis bile salt hydrolase (BSH) has a manifold higher hydrolase activity compared to other known BSHs and displays unique allosteric catalytic property. The structural analysis reveals a reduced secondary structure content compared to other known BSH structures, particularly devoid of an anti-parallel beta-sheet in the assembly loop and part of a beta-strand is converted to increase the length of a substrate binding loop 2. An evolution-mediated subordination of the pre-peptide excision site results in loss of pre-peptide in EfBSH and other related cholylglycine hydrolases); Enterococcus faecalis [Chand 2018]
- evolution (comparative genomic, structural and biochemical analysis of the enzyme from Lactobacillus acidophilus and Lactobacillus salivarius, overview. The enzymes share similar structure by showing the typical canonic alphabetabetaalpha-folding pattern. The critical amino acids are also superimposed very well, particularly with respect to the typical Cys2, which serves as an N-terminal nucleophile, and Arg16, which play a potentially essential role in catalytic functioning of the enzyme); Lactobacillus acidophilus, Ligilactobacillus salivarius [Lin 2014]
- evolution (enzyme BSH from Lactobacillus rhamnosus strain E9 belongs to the Ntn hydrolase super family, members of which are known to have conserved N-terminal cysteine residue (Cys1) in the active center. The enzyme is phylogenetically distant to the BSHs from other Lactobacillus spp. and genera but exhibits a close phylogenetic relationship with penicilling V acylase (PVA) from Bacillus sphaericus); Lacticaseibacillus rhamnosus [Kaya 2017]
- evolution (isolates of lactic acid bacteria (LAB) from flowers are genotyped and screened for the bile salt hydrolase activity on agar supplemented with 0.5% w/v taurodeoxycholic acid. The isolates are divided into two groups based on their phenotypic characteristics and 16S rRNA gene sequence analysis of the representative isolates. DNA and amino acid sequence determination and analysis, sequence comparisons and phylogenetic analysis. Group I consists of 10 isolates, which are FM1-1, FM1-2, FM2-3, FM4-1, FM4-2, FM11-1, FM11-2, FM11-3, FM12-1, and FM12-2. Group II consists of six isolates, which are FM3-1, FM13-1, FM14-1, FM14-2, FM16-1, and FM16-2. Eleven isolates, including FM1-1, FM1-2, FM2-3, FM3-1, FM4-2, FM11-2, FM12-1, FM12-2, FM14-1, FM14-2, and FM16-2, exhibit bile salt hydrolase activity. All LAB isolates show cholesterol assimilation ability ranging from 9.57% to 51.69%. The isolate FM11-2 efficiently assimilates cholesterol with 51.69%); Enterococcus sp., Enterococcus gallinarum, Lactiplantibacillus plantarum subsp. plantarum, Enterococcus durans, Enterococcus lactis [Nuhwa 2019]
- evolution (microbial bile salt hydrolases (BSHs), a member of cholylglycine hydrolase (CGH) family. BSH is evolutionarily related to penicillin V acylase (PVA) which hydrolyses a penicillin V and is also a member of CGH family. five of the six amino acids, C2, R16, D19, N170, and R223, supposed to be responsible for catalytic activity of BSH enzyme, are strictly conserved in all CGH family members, N79 is partially conserved in the family); Lactiplantibacillus plantarum [Oeztuerk 2019]
- evolution (phylogenetic tree); Bifidobacterium longum, Bifidobacterium bifidum, Bifidobacterium breve, Bifidobacterium pseudocatenulatum, Bifidobacterium pseudolongum, Bifidobacterium adolescentis, Bifidobacterium animalis [Jarocki 2014]
- evolution (sequence and phylogenetic analysis, family tree of BSH members with characterized substrate preference, overview); Lactiplantibacillus plantarum, Enterococcus faecalis, Lactobacillus johnsonii, Ligilactobacillus salivarius, Clostridium perfringens, Bifidobacterium bifidum, Limosilactobacillus fermentum, Lacticaseibacillus rhamnosus, Lactobacillus gasseri, Lactobacillus acidophilus, Limosilactobacillus reuteri, Bifidobacterium longum subsp. Longum, Bifidobacterium longum subsp. suis, Bifidobacterium animalis, Bifidobacterium pseudocatenulatum [Dong 2018]
- evolution (the BSH from Bifidobactrium longum demonstrates a evolutionary relationship with penicillin V acylase); Bifidobacterium longum [Patel 2010]
- evolution (the enzyme belongs to the bile salt hydrolases and the penicillin V acylase family, phylogenetic analysis); Lactiplantibacillus plantarum [Oeztuerk 2018]
- evolution (various Lactobacillus species deconjugate bile acids in the human gastrointestinal tract (GIT) through the action of bile salt hydrolase (BSH) enzymes, screening of the Lactobacillus BSH repertoire across 170 sequenced species, CD-HIT clustering of BSH proteins, sequence determinations, and phylogenetic analysis, overview. Mapping the occurrence of BSH and PVA proteins onto a Lactobacillus phylogenetic tree); Lactobacillus sp. [OFlaherty 2018]
- malfunction (mechanisms underlying the effects of Lactobacillus overexpression of bile salt hydrolase in hypercholesterolemia. The liver mRNA levels of farnesoid X receptor (FXR) and small heterodimer partner (SHP) are significantly downregulated in the AR113 and pWQH01 groups compared to the high-cholesterol diet (HCD) and enzyme-lacking LC2W groups, whereas the mRNA expression of hepatic cholesterol 7alpha-hydroxylase (CYP7A1), liver X receptor (LXR) and low density lipoprotein receptor (LDLR) is significantly upregulated in the AR113 (wild-type, high activity) and pWQH01 (recombinant overexpressing) groups compared to the HCD group); Lactiplantibacillus plantarum [Wang 2019]
- malfunction (survival of BSH-positive Lactobacillus plantarum is significantly prolonged in the host gastointestinal tract compared to BSH-deleted Lactobacillus plantarum); Lactiplantibacillus plantarum [Yang 2019]
- malfunction (two serine residues next to nucleophile cysteine are essential for autocalytic processing to remove precursor peptide, but since a pre-peptide is absent in EfBSH the mutation of these serines is tolerated); Enterococcus faecalis [Chand 2018]
- malfunction (using isogenic strains of wild-type and BSH-deleted Bacteroides thetaiotaomicron, the levels of the bile acid tauro-beta-muricholic acid in monocolonized gnotobiotic mice are selectively modulated. Bacteroides thetaiotaomicron BSH mutant-colonized mice display altered metabolism, including reduced weight gain and respiratory exchange ratios, as well as transcriptional changes in metabolic, circadian rhythm, and immune pathways in the gut and liver); Bacteroides thetaiotaomicron [Yao 2018]
- metabolism (Staphylococcus epidermidis strain RM1 possess both potent bile salt hydrolase (BSH) and N-acyl homoserine lactone (AHL, EC 3.1.1.81) cleavage activity, the single enzyme, that is not responsible for both the activities, is identified as bile salt hydrolase, two different genetic elements correspond to each of the enzymatic activity); Staphylococcus epidermidis [Mukherji 2015]
- metabolism (a key mechanism by which the microbiota in mammalian gut modify bile is through deconjugation of bile salts through bile salt hydrolase (BSH) enzymatic activity, which is postulated to be a prerequisite for all further microbial metabolism. BSH activity in the gut is largely considered to be beneficial for the host); Lactiplantibacillus plantarum [Brandvold 2019]
- physiological function (BSH is an enzyme produced by several bacterial species in the human or animal gastrointestinal tract that catalyzes the glycine- or taurine-linked bile salt deconjugation reaction. Presence of bile salt hydrolase in probiotics renders them more tolerant to bile salts, which also helps to reduce the blood cholesterol level of the host, physiological functions of probiotics, overview); Lactiplantibacillus plantarum, Limosilactobacillus fermentum, Lentilactobacillus buchneri, Clostridium perfringens, Lactobacillus acidophilus, Limosilactobacillus reuteri, Bifidobacterium longum, Lactobacillus johnsonii, Brevibacillus sp. [Patel 2010]
- physiological function (BSH is important for lactic acid bacteria survival and adhesion in the host gut. Bile salt hydrolase (BSH) catalyzes the conversion of conjugated bile salts (mainly tauro- or glycol-conjugated bile salts) into free bile salts, and can significantly modulate the mouse gut microbiome); Lactiplantibacillus plantarum [Yang 2019]
- physiological function (BSH plays a role in bile tolerance); Lacticaseibacillus casei [Zhang 2009]
- physiological function (bile salt hydrolase (BSH) activity of the gut microbiota modulates the properties of bile salts, which are produced by the liver. BSH facilitates hydrolysis of the amide bond between the bile acid and glycine/taurine. The enzyme is a key regulator of bile acid homeostasis); Lactiplantibacillus plantarum [Brandvold 2019]
- physiological function (bile salt hydrolase (BSH) is a gut-bacterial enzyme that negatively influences host fat digestion and energy harvesting. The BSH enzyme activity functions as a gateway reaction in the small intestine by the deconjugation of glycineconjugated or taurine-conjugated bile acids. BSH enzyme catalyzes the deconjugation of glycine-conjugated or taurine-conjugated bile acids, which is an essential gateway reaction in the metabolism of bile acids in the small intestine); Ligilactobacillus salivarius [Xu 2016]
- physiological function (bile salt hydrolase (BSH) is an enzyme that catalyses the deconjugation of bile salt. Lactobacillus plantarum RYPR1 is analyzed upon prebiotic utilization (with commercially available prebiotics lactulose, inulin, xylitol, raffinose, and oligofructose P95), catalytic interactions, and molecular docking with taurocholic and glycocholic acid. Residues Asn12, Ile8, and Leu6 interact with substrate taurocholic acid, and Lys88 and Asp126 interact with glycocholic acid. Molecular dynamics simulations, analysis of dynamic protein stability); Lactiplantibacillus plantarum [Yadav 2016]
- physiological function (bile salt hydrolase (BSH)-like activities from the probiotic Lactobacillus johnsonii strain La1 may contribute to the anti-giardial activity displayed by this strain. Giardia duodenalis (syn. G. lamblia, G. intestinalis) is the protozoan parasite responsible for giardiasis, themost common and widely spread intestinal parasitic disease worldwide, affecting both humans and animals. After cysts ingestion (through either contaminated food or water), Giardia excysts in the upper intestinal tract to release replicating trophozoites that are responsible for the production of symptoms); Lactobacillus johnsonii [Allain 2018a]
- physiological function (bile salt hydrolase (BSH)-like activities from the probiotic Lactobacillus johnsonii strain La1 may contribute to the anti-giardial activity displayed by this strain. Giardia duodenalis (syn. G. lamblia, G. intestinalis) is the protozoan parasite responsible for giardiasis, themost common and widely spread intestinal parasitic disease worldwide, affecting both humans and animals. After cysts ingestion (through either contaminated food or water), Giardia excysts in the upper intestinal tract to release replicating trophozoites that are responsible for the production of symptoms. Isozyme BSH47 exerts significant anti-giardial effects when tested in a murine model of giardiasis via Giardia duodenalis strain WB6); Lactobacillus johnsonii [Allain 2018a]
- physiological function (bile salt hydrolase (BSH)-like activities of Lactobacilli protect against pathogenic infection with Giardia duodenalis. Giardia duodenalis is a protozoan parasite responsible for giardiasis, a disease characterized by intestinal malabsorption, diarrhea and abdominal pain in a large number of mammal species. Giardiasis is one of the most common intestinal parasitic diseases in the world. Several strains are tested, overview. The two most active strains in vitro are Lactobacillus johnsonii strain La1 and Lactobacillus gasseri strain CNCM I-4884. Only Lactobacillus gasseri strain CNCM I-4884 is able to significantly antagonize parasite growth with a dramatic reduction of the Giardia duodenalis strain WB6 trophozoites load in the small intestine); Lactobacillus gasseri [Allain 2018b]
- physiological function (bile salt hydrolase catalyzes the hydrolysis of glycine- or taurine-conjugated bile acids into the free bile acids and a glycine/taurine moiety, which will increase the de novo synthesis of bile acids from cholesterol in the human host, thus lowering the host serum cholesterol level); Lactiplantibacillus plantarum [Dong 2015]
- physiological function (mechanism of action of the BSH of probiotics against hypercholesterolemia related diseases); Lactobacillus gasseri [Ba 2018]
- physiological function (microbial bile salt hydrolases (BSHs) catalyze the hydrolysis of glycine and taurine-linked bile salts in the small intestine of humans); Lactiplantibacillus plantarum [Oeztuerk 2019]

References:
[Nair 1967] Nair, P.P.; Gordon, M.; Reback, J. The enzymatic cleavage of the carbon-nitrogen bond in 3alpha,7alpha,12alpha-trihydroxy-5beta-cholan-24-oylglycine (1967), J. Biol. Chem., 242, 7-11.
[Stellwag 1976] Stellwag, E.J.; Hylemon, P.B. Purification and characterization of bile salt hydrolase from Bacteroides fragilis subsp. fragilis (1976), Biochim. Biophys. Acta, 452, 165-176.
[Kumar 2004] Kumar, R.S.; Brannigan, J.A.; Pundle, A.; Prabhune, A.; Dodson, G.G.; Suresh, C.G. Expression, purification, crystallization and preliminary X-ray diffraction analysis of conjugated bile salt hydrolase from Bifidobacterium longum (2004), Acta Crystallogr. Sect. D, 60, 1665-1667.
[Kumar 2006] Kumar, R.S.; Brannigan, J.A.; Prabhune, A.A.; Pundle, A.V.; Dodson, G.G.; Dodson, E.J.; Suresh, C.G. Structural and functional analysis of a conjugated bile salt hydrolase from Bifidobacterium longum reveals an evolutionary relationship with penicillin V acylase (2006), J. Biol. Chem., 281, 32516-32525.
[Kim 2004] Kim, G.B.; Yi, S.H.; Lee, B.H. Purification and characterization of three different types of bile salt hydrolases from Bifidobacterium strains (2004), J. Dairy Sci., 87, 258-266.
[Sridevi 2009a] Sridevi, N.; Prabhune, A.A. Brevibacillus sp: A novel thermophilic source for the production of bile salt hydrolase (2009), Appl. Biochem. Biotechnol., 157, 254-262.
[Martoni 2008] Martoni, C.; Bhathena, J.; Urbanska, A.M.; Prakash, S. Microencapsulated bile salt hydrolase producing Lactobacillus reuteri for oral targeted delivery in the gastrointestinal tract (2008), Appl. Microbiol. Biotechnol., 81, 225-233.
[Sridevi 2009b] Sridevi, N.; Srivastava, S.; Khan, B.M.; Prabhune, A.A. Characterization of the smallest dimeric bile salt hydrolase from a thermophile Brevibacillus sp (2009), Extremophiles, 13, 363-370.
[Zhang 2009] Zhang, W.; Wu, R.; Sun, Z.; Sun, T.; Meng, H.; Zhang, H. Molecular cloning and characterization of bile salt hydrolase in Lactobacillus casei Zhang (2009), Ann. Microbiol., 59, 721-726.
[Patel 2010] Patel, A.K.; Singhania, R.R.; Pandey, A.; Chincholkar, S.B. Probiotic bile salt hydrolase: current developments and perspectives (2010), Appl. Biochem. Biotechnol., 162, 166-180.
[Sridevi 2009c] Sridevi, N.; Vishwe, P.; Prabhune, A. Hypocholesteremic effect of bile salt hydrolase from Lactobacillus buchneri ATCC 4005 (2009), Food Res. Int., 42, 516-520.
[Ahmed 2010] Ahmed, N.; Ajmal, S.; Pervez, S. Bile salt hydrolase activity screening and resistance to the toxicity of bile salt by indigenous Lactobacillus isolates of Pakistan; a research article (2010), Internet J. Microbiol., 8, 2.
[Wang 2012] Wang, Z.; Zeng, X.; Mo, Y.; Smith, K.; Guo, Y.; Lin, J. Identification and characterization of a bile salt hydrolase from Lactobacillus salivarius for development of novel alternatives to antibiotic growth promoters (2012), Appl. Environ. Microbiol., 78, 8795-8802.
[Dong 2013] Dong, Z.; Zhang, J.; Lee, B.; Li, H.; Du, G.; Chen, J. Secretory expression and characterization of a bile salt hydrolase from Lactobacillus plantarum in Escherichia coli (2013), J. Mol. Catal. B, 93, 57-64.
[Bi 2013] Bi, J.; Fang, F.; Lu, S.; Du, G.; Chen, J. New insight into the catalytic properties of bile salt hydrolase (2013), J. Mol. Catal. B, 96, 46-51.
[Lin 2014] Lin, J.; Negga, R.; Zeng, X.; Smith, K. Effect of bile salt hydrolase inhibitors on a bile salt hydrolase from Lactobacillus acidophilus (2014), Pathogens, 3, 947-956.
[Jarocki 2014] Jarocki, P.; Podlesny, M.; Glibowski, P.; Targonski, Z. A new insight into the physiological role of bile salt hydrolase among intestinal bacteria from the genus Bifidobacterium (2014), PLoS ONE, 9, e114379.
[Xu 2016] Xu, F.; Guo, F.; Hu, X.J.; Lin, J. Crystal structure of bile salt hydrolase from Lactobacillus salivarius (2016), Acta Crystallogr. Sect. F, 72, 376-381 .
[Mukherji 2015] Mukherji, R.; Prabhune, A. Possible correlation between bile salt hydrolysis and AHL deamidation Staphylococcus epidermidis RM1, a potent quorum quencher and bile salt hydrolase producer (2015), Appl. Biochem. Biotechnol., 176, 140-150 .
[Dong 2015] Dong, Z.; Zhang, J.; Du, G.; Chen, J.; Li, H.; Lee, B. Periplasmic export of bile salt hydrolase in Escherichia coli by the twin-arginine signal peptides (2015), Appl. Biochem. Biotechnol., 177, 458-471 .
[Chand 2018] Chand, D.; Panigrahi, P.; Varshney, N.; Ramasamy, S.; Suresh, C.G. Structure and function of a highly active bile salt hydrolase (BSH) from Enterococcus faecalis and post-translational processing of BSH enzymes (2018), Biochim. Biophys. Acta, 1866, 507-518 .
[Bi 2016] Bi, J.; Liu, S.; Du, G.; Chen, J. Bile salt tolerance of Lactococcus lactis is enhanced by expression of bile salt hydrolase thereby producing less bile acid in the cells (2016), Biotechnol. Lett., 38, 659-665 .
[Yao 2018] Yao, L.; Seaton, S.C.; Ndousse-Fetter, S.; Adhikari, A.A.; DiBenedetto, N.; Mina, A.I.; Banks, A.S.; Bry, L.; Devlin, A.S. A selective gut bacterial bile salt hydrolase alters host metabolism (2018), eLife, 7, e37182 .
[Yang 2019] Yang, Y.; Liu, Y.; Zhou, S.; Huang, L.; Chen, Y.; Huan, H. Bile salt hydrolase can improve Lactobacillus plantarum survival in gastrointestinal tract by enhancing their adhesion ability (2019), FEMS Microbiol. Lett., 366, fnz100 .
[Kaya 2017] Kaya, Y.; Koek, M.; Oeztuerk, M. Molecular cloning, expression and characterization of bile salt hydrolase from Lactobacillus rhamnosus E9 strain (2017), Food Biotechnol., 31, 128-140 .
[Oeztuerk 2018] Oeztuerk, M.; Aydin, Y.; Kilicsaymaz, Z.; Oenal, C.; Ba, N. Molecular cloning, characterization, and comparison of four bile salt hydrolase-related enzymes from Lactobacillus plantarum GD2 of human origin (2018), Food Biotechnol., 32, 191-205 .
[Ba 2018] Ba, N.; Oeztuerk, M. Molecular cloning and characterization of bile salt hydrolase from Lactobacillus gasseri ATCC 33323 strain (2018), Food Biotechnol., 32, 95-111 .
[Wang 2019] Wang, G.; Huang, W.; Xia, Y.; Xiong, Z.; Ai, L. Cholesterol-lowering potentials of Lactobacillus strain overexpression of bile salt hydrolase on high cholesterol diet-induced hypercholesterolemic mice (2019), Food Funct., 10, 1684-1695 .
[Yadav 2016] Yadav, R.; Singh, P.K.; Puniya, A.K.; Shukla, P. Catalytic Interactions and molecular docking of bile salt hydrolase (BSH) from L. plantarum RYPR1 and its prebiotic utilization (2016), Front. Microbiol., 7, 2116 .
[Rani 2017] Rani, R.P.; Anandharaj, M.; Ravindran, A.D. Characterization of bile salt hydrolase from Lactobacillus gasseri FR4 and demonstration of its substrate specificity and inhibitory mechanism using molecular docking analysis (2017), Front. Microbiol., 8, 1004 .
[Allain 2018a] Allain, T.; Chaouch, S.; Thomas, M.; Vallee, I.; Buret, A.; Langella, P.; Grellier, P.; Polack, B.; Bermudez-Humaran, L.; Florent, I. Bile-salt-hydrolases from the probiotic strain Lactobacillus johnsonii La1 mediate anti-giardial activity in vitro and in vivo (2018), Front. Microbiol., 8, 2707 .
[Allain 2018b] Allain, T.; Chaouch, S.; Thomas, M.; Travers, M.A.; Valle, I.; Langella, P.; Grellier, P.; Polack, B.; Florent, I.; Bermudez-Humaran, L.G. Bile salt hydrolase activities a novel target to screen anti-giardia Lactobacilli? (2018), Front. Microbiol., 9, 89 .
[Nuhwa 2019] Nuhwa, R.; Tanasupawat, S.; Taweechotipatr, M.; Sitdhipol, J.; Savarajara, A. Bile salt hydrolase activity and cholesterol assimilation of lactic acid bacteria isolated from flowers (2019), J. Appl. Pharm. Sci., 9, 106-110 .
[Oeztuerk 2019] Oeztuerk, M.; Oenal, C. Asparagine 79 is an important amino acid for catalytic activity and substrate specificity of bile salt hydrolase (BSH) (2019), Mol. Biol. Rep., 46, 4361-4368 .
[OFlaherty 2018] OFlaherty, S.; Briner Crawley, A.; Theriot, C.M.; Barrangou, R. The Lactobacillus bile salt hydrolase repertoire reveals niche-specific adaptation (2018), mSphere, 3, e00140-18 .
[Chand 2016] Chand, D.; Ramasamy, S.; Suresh, C. A highly active bile salt hydrolase from Enterococcus faecalis shows positive cooperative kinetics (2016), Process Biochem., 51, 263-269 .
[Dong 2018] Dong, Z.; Lee, B.H. Bile salt hydrolases structure and function, substrate preference, and inhibitor development (2018), Protein Sci., 27, 1742-1754 .
[Xu 2019] Xu, F.; Hu, X.J.; Singh, W.; Geng, W.; Tikhonova, I.G.; Lin, J. The complex structure of bile salt hydrolase from Lactobacillus salivarius reveals the structural basis of substrate specificity (2019), Sci. Rep., 9, 12438 .
[Brandvold 2019] Brandvold, K.R.; Weaver, J.M.; Whidbey, C.; Wright, A.T. A continuous fluorescence assay for simple quantification of bile salt hydrolase activity in the gut microbiome (2019), Sci. Rep., 9, 1359 .